EC 4.1.1.83: 4-hydroxyphenylacetate decarboxylase (BRENDA)
Reaction: (4-hydroxyphenyl)acetate + H+ = 4-Methylphenol + CO2
Class: Lyases > Carbon-carbon lyases > Carboxy-lyases
Synonyms: 4-HPAD, 4-Hpd, 4-hydroxyphenylacetate decarboxylase, 4Hpad, CSD, HPA decarboxylase, HPD, p-Hpd, p-hydroxyphenylacetate decarboxylase, pHPA decarboxylase
BRENDA pathways: 4-hydroxyphenylacetate degradation
MetaCyc pathways: L-tyrosine degradation IV (to 4-methylphenol)

D'Ari, L.; Barker, H.A. p-Cresol formation by cell-free extracts of Clostridium difficile (1985), Arch. Microbiol., 143, 311-312.
Organisms: Clostridioides difficile
Substrates and products: (4-hydroxyphenyl)acetate + H+ -> 4-methylphenol + CO2

Selmer, T.; Andrei, P.I. p-Hydroxyphenylacetate decarboxylase from Clostridium difficile. A novel glycyl radical enzyme catalysing the formation of p-cresol (2001), Eur. J. Biochem., 268, 1363-1372.
Organisms: Clostridioides difficile
Protein: DSMZ 1296T
Substrates and products: (3,4-dihydroxyphenyl)acetate + H+ -> 4-methylcatechol + CO2; (4-hydroxyphenyl)acetate + H+ -> 4-methylphenol + CO2
Cofactors: indications for an as yet unidentified low molecular weight cofactor that is required for catalytic activity
Inhibitors (-): (3,4-dihydroxyphenyl)acetate; 4-hydroxymandelate; 4-Hydroxyphenylacetamide (competitive); NaCl (800 mM, 50% inactivation); O2 (readily and irreversibly inhibited)
Ki: 0.4 mM for (3,4-dihydroxyphenyl)acetate; 0.48 mM for 4-hydroxymandelate; 0.7 mM for 4-Hydroxyphenylacetamide
KM: 0.5 mM for (3,4-dihydroxyphenyl)acetate; 2.8 mM for (4-hydroxyphenyl)acetate
Specific activity: 0.315 µmol/min/mg
Subunits: dimer (alpha,alpha, the smaller unit is a C-terminally truncated form, 1 * 110000 + 1 * 105000, SDS-PAGE)
Molecular weight: 105000 Da (alpha,alpha, the smaller unit is a C-terminally truncated form, 1 * 110000 + 1 * 105000, SDS-PAGE); 110000 Da (alpha,alpha, the smaller unit is a C-terminally truncated form, 1 * 110000 + 1 * 105000, SDS-PAGE); 200000 Da (gel filtration)
pH stability: 6-9 (0°C in presence of 1 mM sodium sulfide and 5 mM ammonium sulfate)
Thermal stability: 30 °C (half-life: 15 min, in presence of 1 mM sodium sulfide and 5 mM ammonium sulfate)
Storage: 0°C, 100 mM Tris/HCl, pH 7.5, 5 mM ammonium sulfate, 1 mM magnesium chloride, more than 90% of the activity is recovered after 5 days
Oxidation stability: readily and irreversibly inhibited by O2
Names used: 4-Hpd; p-Hpd; p-hydroxyphenylacetate decarboxylase; pHPA decarboxylase

Andrei, P.I.; Pierik, A.J.; Zauner, S.; Andrei-Selmer, L.C.; Selmer, T. Subunit composition of the glycyl radical enzyme p-hydroxyphenylacetate decarboxylase. A small subunit, HpdC, is essential for catalytic activity (2004), Eur. J. Biochem., 271, 2225-2230.
Organisms: Clostridioides difficile
Protein: hpdA (Q84F14), hpdC (Q84F15), hpdB (Q84F16) (hpdA (Q84F14): HpdA protein; hpdC (Q84F15): HpdC protein; hpdB (Q84F16): HpdB protein)
Substrates and products: (4-hydroxyphenyl)acetate + H+ -> 4-methylphenol + CO2
Post-translational modification: phosphoprotein (phosphorylation of the small subunit is responsible for th change in oligomeric state from inactive homo-dimeric protein of Clostridium difficile to the recombinant hetero-octameric catalytically competent complex)
Subunits: dimer (beta2, decarboxylase purified from Clostridium difficile is an almost inactive homo-dimeric protein); octamer (beta4gamma4, small subunit HpdC has a molecular weight of 9598 Da as determined by MALDI TOF MS, the recombinant enzyme is a hetero-octameric catalytically competent complex)
Molecular weight: 460000 Da (hetero-octameric catalytically competent complex, gel filtration)
Cloning: cloning of three genes encoding two subunits of the glycyl-radical enzyme and the activating enzyme, expressed in Escherichia coli
Names used: p-hydroxyphenylacetate decarboxylase

Yu, L.; Blaser, M.; Andrei, P.I.; Pierik, A.J.; Selmer, T. 4-hydroxyphenylacetate decarboxylases: Properties of a novel subclass of glycyl radical enzyme systems (2006), Biochemistry, 45, 9584-9592.
Organisms: Clostridioides difficile, Clostridium scatologenes, Clostridium scatologenes 957
Substrates and products: (3,4-dihydroxyphenyl)acetate + H+ -> 4-methylcatechol + CO2 [Clostridioides difficile, Clostridium scatologenes, Clostridium scatologenes 957]; (4-hydroxyphenyl)acetate + H+ -> 4-methylphenol + CO2 ((4-hydroxyphenyl)acetate is p-cresol) [Clostridioides difficile, Clostridium scatologenes, Clostridium scatologenes 957]
Metals and ions: Fe (28-32 iron atoms per native molecule) [Clostridioides difficile]; Fe (30-32 iron atoms per native molecule) [Clostridium scatologenes]
KM: 0.358 mM for (4-hydroxyphenyl)acetate (in 100 mM Tris-HCl, pH 7.5, 40 mM NaCl, 5 mM MgCl2, 5 mM (NH4)2SO4, 5 mM cysteine, 25 mM substrate, and 5 mM dithiothreitol, at 30°C) [Clostridium scatologenes]; 0.388 mM for 3,4-Dihydroxyphenylacetate (in 100 mM Tris-HCl, pH 7.5, 40 mM NaCl, 5 mM MgCl2, 5 mM (NH4)2SO4, 5 mM cysteine, 25 mM substrate, and 5 mM dithiothreitol, at 30°C) [Clostridium scatologenes]; 0.41 mM for 3,4-Dihydroxyphenylacetate (in 100 mM Tris-HCl, pH 7.5, 40 mM NaCl, 5 mM MgCl2, 5 mM (NH4)2SO4, 5 mM cysteine, 25 mM substrate, and 5 mM dithiothreitol, at 30°C) [Clostridioides difficile]; 0.649 mM for (4-hydroxyphenyl)acetate (in 100 mM Tris-HCl, pH 7.5, 40 mM NaCl, 5 mM MgCl2, 5 mM (NH4)2SO4, 5 mM cysteine, 25 mM substrate, and 5 mM dithiothreitol, at 30°C) [Clostridioides difficile]
kcat: 65 s-1 for 3,4-Dihydroxyphenylacetate (in 100 mM Tris-HCl, pH 7.5, 40 mM NaCl, 5 mM MgCl2, 5 mM (NH4)2SO4, 5 mM cysteine, 25 mM substrate, and 5 mM dithiothreitol, at 30°C) [Clostridioides difficile]; 67 s-1 for 3,4-Dihydroxyphenylacetate (in 100 mM Tris-HCl, pH 7.5, 40 mM NaCl, 5 mM MgCl2, 5 mM (NH4)2SO4, 5 mM cysteine, 25 mM substrate, and 5 mM dithiothreitol, at 30°C) [Clostridium scatologenes]; 110 s-1 for (4-hydroxyphenyl)acetate (in 100 mM Tris-HCl, pH 7.5, 40 mM NaCl, 5 mM MgCl2, 5 mM (NH4)2SO4, 5 mM cysteine, 25 mM substrate, and 5 mM dithiothreitol, at 30°C) [Clostridioides difficile]; 135 s-1 for (4-hydroxyphenyl)acetate (in 100 mM Tris-HCl, pH 7.5, 40 mM NaCl, 5 mM MgCl2, 5 mM (NH4)2SO4, 5 mM cysteine, 25 mM substrate, and 5 mM dithiothreitol, at 30°C) [Clostridium scatologenes]
Subunits: heterooctamer [Clostridium scatologenes]
Molecular weight: 440000 Da (SDS-PAGE) [Clostridium scatologenes]; 445000 Da (SDS-PAGE) [Clostridioides difficile]
Cloning: expressed in Escherichia coli Rosetta (DE3) pLysS cells [Clostridioides difficile, Clostridium scatologenes]
Purification: Streptactin-Macroprep column chromatography [Clostridioides difficile, Clostridium scatologenes]
Names used: 4-hydroxyphenylacetate decarboxylase [Clostridioides difficile, Clostridium scatologenes]; CSD [Clostridium scatologenes]; HPA decarboxylase [Clostridioides difficile, Clostridium scatologenes]; HPD [Clostridioides difficile]

Martins, B.M.; Blaser, M.; Feliks, M.; Ullmann, G.M.; Buckel, W.; Selmer, T. Structural basis for a Kolbe-type decarboxylation catalyzed by a glycyl radical enzyme (2011), J. Am. Chem. Soc., 133, 14666-14674.
Organisms: Clostridium scatologenes
Protein: csdB (Q38HX4)
Substrates and products: (3,4-dihydroxyphenyl)acetate + H+ -> 4-methylcatechol + CO2 (product: 4-methylcatechol is also named p-cresol)
Cofactors: 4Fe-4S-center (the gamma-subunit contains two [4Fe-4S] clusters)
Inhibitors (-): 4-Hydroxyphenylacetamide (competitive inhibitor)
Variants: C503S (inactive)
Subunits: heterotetramer (2 * 100000 + 2 * 99500)
Molecular weight: 99500 Da (2 * 100000 + 2 * 99500); 100000 Da (2 * 100000 + 2 * 99500); 440000 Da
Crystal structure: hanging drop vapor diffusion method, using 22% (w/v) PEG MME 550, 30 mM MgCl2, 100 mM Tris/HCl pH 7.5-8.4
Names used: 4-HPAD

Feliks, M.; Martins, B.M.; Ullmann, G.M. Catalytic mechanism of the glycyl radical enzyme 4-hydroxyphenylacetate decarboxylase from continuum electrostatic and QC/MM calculations (2013), J. Am. Chem. Soc., 135, 14574-14585.
Organisms: Clostridium scatologenes
Natural substrates and products: 4-hydroxyphenylacetate + H+ -> 4-cresol + CO2
Names used: 4Hpad

Selvaraj, B.; Pierik, A.J.; Bill, E.; Martins, B.M. 4-Hydroxyphenylacetate decarboxylase activating enzyme catalyses a classical S-adenosylmethionine reductive cleavage reaction (2013), J. Biol. Inorg. Chem., 18, 633-643.
Organisms: Clostridium scatologenes
Natural substrates and products: 4-hydroxyphenylacetate + H+ -> 4-cresol + CO2
Cofactors: [4Fe-4S]-center (the enzyme binds a maximum of two [4Fe-4S]2+/+ clusters)
Subunits: x * 36000, SDS-PAGE
Molecular weight: 36000 Da (x * 36000, SDS-PAGE)
Cloning: expressed in Escherichia coli BL21(DE3) cells
Names used: 4Hpad

Selvaraj, B.; Pierik, A.J.; Bill, E.; Martins, B.M. The ferredoxin-like domain of the activating enzyme is required for generating a lasting glycyl radical in 4-hydroxyphenylacetate decarboxylase (2014), J. Biol. Inorg. Chem., 19, 1317-1326 .
Organisms: Clostridioides difficile
Function: physiological function (a truncated version of the activating protein devoid of the ferredoxin-like domain can activate the decarboxylase almost as fast as wild-type, but the generated glycyl radical is short living)
Names used: 4Hpad-AE